Caption: Proposed pathways of SA biosynthesis in tobacco involving CoA thioesters or Glc esters. Radioisotope dilution experiments indicate that free BA is not the major intermediate of SA biosynthesis. The metabolic pathway to SA may therefore proceed via conjugated forms of BA. In the branch involving Glc esters, salicyloyl-Glc ester might represent a biosynthetic intermediate, whereas SA glucoside would be a storage form. GTase: glucosyltransferase (UDP-Glc:cinnamic acid glucosyltransferase).
Paper: Free and Conjugated Benzoic Acid in Tobacco Plants and Cell  Cultures. Induced Accumulation upon Elicitation of Defense Responses  and Role as Salicylic Acid Precursors. Julie Chong, et al. Plant Physiol. 2001 Jan;125(1):318-328. PMC61012, Figure 7
Pathway figure: Proposed pathways of SA biosynthesis in tobacco  involving CoA thioesters or Glc esters
